eutB, ethanolamine ammonia-lyase, large subunit, heavy chain (Escherichia coli K-12)
============================================================

Lipid-related gene in the LIPID MAPS Proteome Database (LMP007777). Gene ID 946924. UniProt P0AEJ6.

Synonyms: ECK2436; JW2434
Summary: EutBC deaminates amino-alcohols (ethanolamine) to oxo compounds (acetaldehyde) and ammonia. [More information is available at EcoGene: EG50006]. EutB codes for the larger subunit, which probably serves in a regulatory function. [More information is available at EcoCyc: EG50006].